Target: CCDC171
Organism: Homo sapiens
Identifier: Q6TFL3
Protein name: Coiled-coil domain-containing protein 171

Regulation collected from pathway and interaction resources:
- AR (Androgen receptor) regulates transcription of CCDC171 [HTRIdb; PMID 20610535]
- FOXP3 (Forkhead box protein P3) regulates transcription of CCDC171 [HTRIdb; PMID 20554955]

Intercellular roles and location: transmembrane